Naphthyridines
Cavia porcellus, Comparative Toxicogenomics Database, MeSH D009287

Interactions in context:
- Naphthyridines analog binds to and affects the activity of HTR4 protein (PMID 12502367)
